MNXR205904: reaction in the MetaNetX namespace

Reaction: 1-Pentadecanoylglycerophosphocholine, Sn1-Lpc (15:0) + cholesterol ester = Phosphatidylcholine + cholesterol
Not balanced or not checked.

The same reaction in each source database:
- VMH LCAT29e: cholesterol + Phosphatidylcholine => cholesterol ester + 1-Pentadecanoylglycerophosphocholine, Sn1-Lpc (15:0)
